Pathway figure: Depiction of an autoreactive (islet-specific) T cell with a TCR with both autoantigen specificity and cross-reactivity to allogenic MHC molecules
Paper: Diverse Routes of Allograft Tolerance Disruption by Memory T Cells. Ronald G. Gill, et al. Front Immunol. 2020;11:580483. PMC7578217, F1

Caption: Depiction of an autoreactive (islet-specific) T cell with a TCR with both autoantigen specificity and cross-reactivity to allogenic MHC molecules. In response to an islet allograft, this type of heterologous TCR can recognize a host MHC-restricted, graft-derived autoantigen peptide presented by host APC (right side). Alternatively, the same TCR may also directly recognize a native donor MHC molecule plus an unidentified peptide expressed by the graft (left side). As such, the same T cell has the potential to interact with the islet graft through either a host MHC-restricted (autoreactive) or donor MHC-restricted (alloreactive) recognition pathway.
